Reaction: (3R)-3-hydroxybutanoyl-[acyl-carrier-protein] hydro-lyase
KEGG reaction R04428

## Equation
(3R)-3-Hydroxybutanoyl-[acyl-carrier protein] <=> But-2-enoyl-[acyl-carrier protein] + H2O

## Compounds
* H2O (C00001, H2O)
* But-2-enoyl-[acyl-carrier protein] (C04246, C4H5OSR)
* (3R)-3-Hydroxybutanoyl-[acyl-carrier protein] (C04618, C4H7O2SR)

## Substrate-product pairs
* But-2-enoyl-[acyl-carrier protein] / (3R)-3-Hydroxybutanoyl-[acyl-carrier protein] (RC00831)

## Pathways
* Fatty acid biosynthesis (map00061)
* Metabolic pathways (map01100)
* Fatty acid metabolism (map01212)

## Modules
* Fatty acid biosynthesis, elongation (M00083)

## Enzymes
* fatty-acid synthase system (EC 2.3.1.85)
* fatty-acyl-CoA synthase system (EC 2.3.1.86)
* 3-hydroxyacyl-[acyl-carrier-protein] dehydratase (EC 4.2.1.59)
* (EC 2.3.1.-)
* (EC 4.2.1.-)

## Orthologs
* fatty acid synthase, animal type (FASN, K00665): human FASN
* fatty acid synthase subunit beta, fungi type (FAS1, K00668): budding yeast FAS1
* 3-hydroxyacyl-[acyl-carrier protein] dehydratase / trans-2-decenoyl-[acyl-carrier protein] isomerase (fabA, K01716): E. coli fabA
* 3-hydroxyacyl-[acyl-carrier-protein] dehydratase (fabZ, K02372): Arabidopsis AT2G22230, AT5G10160; E. coli fabZ
* fatty acid synthase, bacteria type (fas, K11533)
* UDP-3-O-[3-hydroxymyristoyl] N-acetylglucosamine deacetylase / 3-hydroxyacyl-[acyl-carrier-protein] dehydratase (lpxC-fabZ, K16363)
* 3-hydroxyacyl-thioester dehydratase, animal type (HTD2, K22540): human HTD2
* 3-hydroxyacyl-thioester dehydratase, fungi type (HTD2, K22541): budding yeast HTD2

## References
* Kastaniotis AJ et al. Mitochondrial fatty acid synthesis, fatty acids and mitochondrial physiology. Biochim Biophys Acta Mol Cell Biol Lipids 1862:39-48 (2017) PMID:27553474
